Pathway: phosphatidylethanolamine biosynthesis
Organism: Psychromonas ingrahamii (strain DSM 17664 / CCUG 51855 / 37)

Class: Phospholipid metabolism

Sub-pathway: phosphatidylethanolamine from CDP-diacylglycerol
Step 2 of 2: Phosphatidylserine decarboxylase proenzyme, gene psd (Ping_3337), UniProt A1SZV9, EC 4.1.1.65
  a 1,2-diacyl-sn-glycero-3-phospho-L-serine + H(+) = a 1,2-diacyl-sn-glycero-3-phosphoethanolamine + CO2 [RHEA:20828]
  Cofactors: pyruvate
  Location: Cell membrane; Peripheral membrane protein
  Function: Catalyzes the formation of phosphatidylethanolamine (PtdEtn) from phosphatidylserine (PtdSer).
  Evidence for the pathway: by sequence model
